MNXR142347: Cytochrome c oxidase subunit 1

Reaction: 2 PMF [side 1] + 4 H(+) [side 1] + 4 Cytochrome c2 [side 1] + O2 [side 1] = 2 PMF [side 2] + 4 Cytochrome c3 [side 1] + 2 H2O [side 1]
Mass and charge balanced. Transport between compartments.

The same reaction in each source database:
- ModelSEED rxn09527 (Cytochrome c oxidase subunit 1; COX1): O2 [inside] + 6 H+ [inside] + 4 Cytochrome c2+ [inside] = 2 H2O [inside] + 2 H+ [outside] + 4 Cytochrome c3+ [inside]
